S-Ribosylhomocysteine (cpd02227) in ModelSEED biochemistry

formula C9H17NO6S, charge 0, mass 267.0; SMILES [NH3+][C@@H](CCSC[C@H]1OC(O)[C@H](O)[C@@H]1O)C(=O)[O-]; InChIKey IQFWYNFDWRYSRA-BLELIYKESA-N

Synonyms: 5-S-[(3S)-3-azaniumyl-3-carboxylatopropyl]-5-thio-D-ribofuranose; S-(5-deoxy-D-ribos-5-yl)-L-homocysteine; S-ribosyl-L-homocysteine; Ribose-5-S-homocysteine; S-(5-Deoxy-D-ribos-5-yl)-L-homocysteine; S-D-Ribosyl-L-homocysteine; S-D-ribosyl-L-homocysteine; S-Ribosyl-L-homocysteine

KEGG C03539; MetaCyc CPD-564; ChEBI 58195; BiGG rhcys

Formed in:
- H2O + S-Adenosyl-homocysteine <=> Adenine + S-Ribosylhomocysteine (rxn00143, EC 3.2.2.9)
- S-Ribosylhomocysteine [inside] <=> S-Ribosylhomocysteine [outside] (rxn13778)
Consumed in:
- H2O + S-Ribosylhomocysteine <=> D-Ribose + Homocysteine (rxn00955, EC 4.4.1.21)
- S-Ribosylhomocysteine => Homocysteine + 4-5-dihydroxy-2-3-pentanedione (rxn05958, EC 4.4.1.21)
- S-Ribosylhomocysteine => Homocysteine + N-(3-Oxododecanoyl)homoserine lactone (rxn14169, EC 4.4.1.21)